Organism: Homo sapiens
Source: UbiBrowser, known E3 ligase substrates

Substrates (3):
- PPM1A (protein phosphatase, Mg2+/Mn2+ dependent 1A): PMID 29898761
- PTPN11 (protein tyrosine phosphatase non-receptor type 11): PMID 30918473
- TRAF2 (TNF receptor associated factor 2): PMID 32898524

E3 family: RING
E3 ubiquitin ligase: TRIM52 (tripartite motif containing 52)
